MSX1: pathway-derived functional interactions
Reactome functional interaction network. Organism: Homo sapiens.

- MSX1 is acted on by [expression control] CTBP2, NFKB1, SUZ12, TCF12.